A compound

Properties:
- Formula: C21H15N3O4
- Exact mass: 373.1063
- Mol weight: 373.36

Reactions:
- Protoviolaceinic acid + Oxygen + NADPH + H+ <=> this compound + NADP+ + H2O (R11135, EC 1.14.13.224)
- this compound + Oxygen <=> Violacein + CO2 + H2O (R11136)
- Protoviolaceinic acid + Oxygen + NADH + H+ <=> this compound + NAD+ + H2O (R11373, EC 1.14.13.224)

Pathways:
- Staurosporine biosynthesis (map00404)
- Metabolic pathways (map01100)
- Biosynthesis of secondary metabolites (map01110)

Modules:
- Violacein biosynthesis, tryptophan => violacein (M00808)

This compound is Violaceinic acid.
KEGG compound C21135
Also called: Violaceinate

Cross-references:
- PubChem: 313046615
